RPA14 (SGD:S000002563)
GO-CAM causal activity model. Organism: Saccharomyces cerevisiae S288C.

Annotated activities:
- RPA14 acts in nucleolar large rRNA transcription by RNA polymerase I [PMID 9121426]
- RPA14 acts in regulation of cell size [PMID 12089449]
- RPA14 acts in transcription by RNA polymerase I [PMID 9837969]
Other statements:
- RPA14 (contributes to DNA-directed RNA polymerase activity) [PMID 9837969]
- RPA14 (part of RNA polymerase I complex) [PMID 11486042]